Cell type: Atrichoblast, root
Species: Arabidopsis thaliana
Database: GreenCells
Tissue: root

Published markers (8):
- AGP31 (arabinogalactan protein 31): AGP31; https://doi.org/10.1016/j.molp.2021.01.001
- AT1G09200 (Histone superfamily protein): H3.1; https://doi.org/10.1016/j.molp.2021.01.001
- AT1G31950 (Terpenoid cyclases/Protein prenyltransferases superfamily protein): -; https://doi.org/10.1016/j.molp.2021.01.001
- AT1G76620 (Serine/Threonine-kinase, putative (Protein of unknown function, DUF547)): -; https://doi.org/10.1016/j.molp.2021.01.001
- AT2G40205 (Ribosomal protein L41 family): -; https://doi.org/10.1016/j.molp.2021.01.001
- AT2G43480 (Peroxidase superfamily protein): -; https://doi.org/10.1016/j.molp.2021.01.001
- AT4G25250 (Plant invertase/pectin methylesterase inhibitor superfamily protein): PMEI4; https://doi.org/10.1016/j.molp.2021.01.001
- GL2 (HD-ZIP IV family of homeobox-leucine zipper protein with lipid-binding START domain-containing protein): GL2; https://doi.org/10.1016/j.devcel.2022.01.008
